Metaxylem, seedling
Zea mays, GreenCells

Tissue: seedling

Published markers (1):
- Zm00001d002828:  -; https://doi.org/10.1016/j.cell.2021.04.014
